MNXR139837: (R)-6-hydroxynicotine oxidase

Reaction: 6-hydroxy-N-methylmyosmine (MNXM102107) + H2O2 (MNXM732620) = (R)-6-hydroxynicotine (MNXM2303) + O2 (MNXM735438)
Mass and charge balanced.
Compounds:
- 6-hydroxy-N-methylmyosmine (MNXM102107; chebi:87164), C10H13N2O, charge 1, SMILES C[NH+]1CCC=C1C1=CN=C(O)C=C1
- H2O2 (MNXM732620; chebi:16240), H2O2, charge 0, SMILES [H]OO[H]
- (R)-6-hydroxynicotine (MNXM2303; chebi:58413), C10H15N2O, charge 1, SMILES C[NH+]1CCC[C@@H]1C1=CN=C(O)C=C1
- O2 (MNXM735438; chebi:15379), O2, charge 0, SMILES O=O
EC numbers: 1.5.3.6 ((R)-6-hydroxynicotine oxidase)

The same reaction in each source database:
- KEGG R11050: (R)-6-Hydroxynicotine + Oxygen <=> 5-(N-Methyl-4,5-dihydro-1H-pyrrol-2-yl)pyridin-2-ol + Hydrogen peroxide
- MetaCyc RXN-16528: (R)-6-hydroxynicotine + dioxygen => 6-hydroxy-N-methylmyosmine + hydrogen peroxide
- Rhea 46988: (R)-6-hydroxynicotine + O2 = 6-hydroxy-N-methylmyosmine + H2O2
- ModelSEED rxn45301: O2 + (R)-6-Hydroxynicotine = H2O2 + 6-hydroxy-N-methylmyosmine
